isethionate sulfite-lyase
EC 4.4.1.38
Class: Lyases > Carbon-sulfur lyases > Carbon-sulfur lyases (only sub-subclass identified to date)
Systematic name: isethionate sulfite-lyase
Also called: islA (gene name)

Reaction
isethionate = acetaldehyde + sulfite

Reactions in KEGG
2-Hydroxyethanesulfonate <=> Acetaldehyde + Sulfite (R12763)

Substrates
isethionate

Products
acetaldehyde; sulfite

Pathways
Taurine and hypotaurine metabolism (map00430)
Metabolic pathways (map01100)

Comment
The enzyme, characterized from the human gut bacterium Bilophila wadsworthia, participates in a taurine degradation pathway that leads to sulfide production. The active form of the enzyme contains a glycyl radical that is generated by a dedicated activating enzyme via chemistry involving S-adenosyl-L-methionine (SAM) and a [4Fe-4S] cluster.

Orthologs
isethionate sulfite-lyase (islA, K25261)

History
EC 4.4.1.38 created 2021

References
Peck SC et al. A glycyl radical enzyme enables hydrogen sulfide production by the human intestinal bacterium Bilophila wadsworthia. Proc Natl Acad Sci U S A 116:3171-3176 (2019) PMID:30718429
Xing M et al. Radical-mediated C-S bond cleavage in C2 sulfonate degradation by anaerobic bacteria. Nat Commun 10:1609 (2019) PMID:30962433
